Category: Proteoglycans
Organism: Homo sapiens
Source: HGNC, mainclass

Members (7):
1. AGRN, CD44, CSPG4, HSPG2, SMC3, SRGN, TGFBR3